# HERV-H LTR-associating protein 1
KEGG ortholog K25558
Symbol: HHLA1

Functional classification:
* KEGG Orthology (KO) > Not Included in Pathway or Brite > Unclassified: signaling and cellular processes > Signaling proteins

Genes in model organisms:
* Homo sapiens (human): HHLA1
* Mus musculus (house mouse): Hhla1
* Rattus norvegicus (rat): Hhla1
* Danio rerio (zebrafish): hhla1

References:
* Kowalski PE et al. Intergenic splicing between a HERV-H endogenous retrovirus and two adjacent human genes. Genomics 57:371-9 (1999) doi:10.1006/geno.1999.5787
